EC 2.1.1.160: caffeine synthase (BRENDA) (part 2 of 2)
Reaction: S-adenosyl-L-methionine + 1,7-dimethylxanthine = S-adenosyl-L-homocysteine + 1,3,7-Trimethylxanthine

Crystal structure:
- purified recombinant wild-type and selenomethionine-labeled DXMT, 23-28% PEG 3350, 0.2 M LiCl, 0.1 M Tris-HCl, pH 8.5-8.7, 2 mM DTT, 1 mM S-adenosyl-L-cysteine, and 1 mM theobromine, 1-3 days, 20°C, X-ray diffraction structure determination and analysis at 2.5-2.7 A resolution; Coffea canephora [McCarthy 2007a]
- purified recombinant wild-type and selenomethionine-labeled DXMT, 23-28% PEG 3350, 0.2 M LiCl, 0.1 M Tris-HCl, pH 8.5-8.7, 2 mM DTT, 2 mM S-adenosyl-L-cysteine, and 2 mM theobromine, 1-3 days, 20°C, plate-like crystals, X-ray diffraction structure determination and analysis at 2.0-2.7 A resolution, molecular replacement; Coffea canephora [McCarthy 2007b]
- using Linbro plates and the conventional hanging-drop technique, in the presence of the demethylated cofactor S-adenosyl-L-cysteine or theobromine; Coffea canephora [McCarthy 2007c]

Cloning:
- Agrobacterium tumefaciens-mediated silencing of caffeine synthesis through root transformation in Camellia sinensis suign the RNAi construct, pFGC1008-CS, method, overview; Camellia sinensis [Mohanpuria 2011a]
- DNA and amino acid sequence determination and analysis, expression in Escherichia coli as wild-type and as Trx-fusion protein; Coffea arabica [Mizuno 2003]
- DNA and amino acid sequence determination and analysis, expression of wild-type and chimeric mutant enzymes in Escherichia coli strain BL21(DE3), phylogenetic analysis; Theobroma cacao, Camellia ptilophylla [Yoneyama 2006]
- expressed in Escherichia coli BL21(DE3) cells; Camellia sinensis [Jin 2016]
- expressed in Escherichia coli Rosetta BL21 (DE3) and Saccharomyces cerevisiae INVSC1 cells; Camellia sinensis [Jin 2014]
- expression analysis; Coffea canephora [Ogita 2004]
- expression in Escherichia coli; Coffea canephora, Paullinia cupana var. sorbilis [McCarthy 2007b, Schimpl 2016]
- expression in Escherichia coli as His-tagged fusion protein; Coffea canephora [McCarthy 2007c]
- expression of His-tagged DXMT1 in Escherichia coli strain BL21(DE3); Coffea canephora [McCarthy 2007a]
- expression of wild-type and mutant enzymes in Escherichia coli strain BL21 (DE3), sequence comparisonof caffeine synthetic enzymes from coffee; Coffea sp. [Mizuno 2010]
- gene CaMTL1, cDNA library construction, DNA and amino acid sequence determination and analysis, sequence comparison with other species; Coffea arabica [Ogawa 2001]
- gene DXMT1, DNA and amino acid sequence determination and analysis, expression analysis; Coffea arabica [Ogita 2004]
- gene TCS1, cDNA and amino acid sequence determination and analysis, expression in Escherichia coli; Camellia sinensis [Kato 2000]
- isozyme 1, DNA and amino acid sequence determination and analysis, expression of wild-type and chimeric mutant enzymes in Escherichia coli strain BL21(DE3), phylogenetic analysis; Camellia irrawadiensis [Yoneyama 2006]
- isozyme DXMT1, DNA and amino acid sequence determination and analysis, phylogenetic analysis, expression of the GST-tagged enzyme in Escherichia coli Bl21(DE3); Coffea arabica [Uefuji 2003]
- isozyme DXMT1, functional expression in transgenic Nicotiana tabacum plant leaves; Coffea arabica [Uefuji 2005]
- semiquantitative-PCR for caffeine synthase transcript expression analysis; Camellia sinensis [Mohanpuria 2011b]

Purification:
- native enzyme 24fold from young leaves by 3 steps of ion exchange chromatography, and gel filtration; Coffea arabica [Waldhauser 1997]
- native enzyme 523fold from young, developing leaves by ammonium sulfate fractionation, hydroxylapatite, anion exchange, and adenosine affinity chromatography, and gel filtration to homogeneity; Camellia sinensis [Kato 1999]
- recombinant His-tagged DXMT1 from Escherichia coli strain BL21(DE3) to homogeneity by nickel affinity chromatography, cleavage of the His-tag with tobacco etch virus, TEV, protease, followed by gel filtration; Coffea canephora [McCarthy 2007a]
- recombinant protein; Paullinia cupana var. sorbilis [Schimpl 2016]
- using the His-tagged affinity chromatography; Coffea canephora [McCarthy 2007c]

Application:
- agriculture (expression of the caffeine biosynthesis enzymes in transgenic crop plants may protect against the crop damaging larvae of pests); Coffea arabica [Uefuji 2005]
- analysis (method to produce a recombinant caffeine synthase from guarana in Escherichia coli and its purification by affinity chromatography); Paullinia cupana var. sorbilis [Schimpl 2016]
- analysis (protocol for the quantification of caffeine and for measuring the transcript levels of the gene (CCS1) encoding caffeine synthase in cell suspensions of Coffea arabica L. as well as its activity); Coffea arabica [Pech-Ku 2018]
- biotechnology (large-scale production of transgenic enzyme-deficient Coffea arabica and Camellia sinensis plants are a practical possibilty for production of decaffeinated coffee or tea); Camellia sinensis [Kato 2000]
- food industry (large-scale production of transgenic enzyme-deficient Coffea arabica and Camellia sinensis plants are a practical possibilty for production of decaffeinated coffee or tea); Camellia sinensis [Kato 2000]
- food industry (producing low-caffeine tea through post-transcriptional silencing of caffeine synthase mRNA); Camellia sinensis [Mohanpuria 2011b]
- synthesis (production of caffeine in metabolically engineered Escherichia coli by the expression of caffeine synthase TCS1. Caffeine accumulation is increased using higher-level expression of the target enzymes, and enhancement of xanthine and S-adenosyl-L-methionine biosynthesis. The final strain produces up to 21.46 mg/l caffeine from 20 g/l of glucose in shake flask culture, yielding caffeine up to 2.96 mg/g glucose); Camellia sinensis [Li 2017]

Names used:
- 1-N-methyltransferase; Coffea arabica [Mizuno 2003]
- 1NMT; Coffea arabica [Waldhauser 1997]
- 3, 7-dimethylxanthine methyltransferase; Camellia sinensis [Mohanpuria 2011b]
- 3,7-dimethylxanthine methyltransferase; Coffea canephora, Coffea arabica [Ogita 2004, McCarthy 2007b, McCarthy 2007c]
- 7-N-methylxanthine methyltransferase; Camellia sinensis [Mohanpuria 2011b]
- caffeine synthase; Coffea arabica, Camellia sinensis [Ogawa 2001, Li 2007, Mizuno 2014, Deng 2015, Jin 2014]
- caffeine synthase 1; Coffea arabica [Mizuno 2003]
- CCS; Coffea canephora, Coffea arabica [Koshiro 2006]
- CCS1; Coffea arabica, Coffea sp. [Mizuno 2003, Mizuno 2010, Mizuno 2014]
- coffee caffeine synthase 1; Coffea arabica [Mizuno 2003]
- CS; Camellia sinensis, Coffea arabica [Koshiishi 2001, Ogawa 2001, Kato 2000]
- CtCS6; Coffea arabica [Mizuno 2003]
- DXMT; Coffea canephora [McCarthy 2007b]
- DXMT1; Coffea canephora, Coffea arabica [McCarthy 2007a, Ogita 2004, Uefuji 2005, Uefuji 2003, McCarthy 2007c]
- N-1 methyltransferase; Coffea arabica [Waldhauser 1997]
- TCS; Camellia sinensis [Kato 2010]
- TCS1; Coffea arabica, Camellia sinensis, Camellia taliensis [Ogawa 2001, Kato 2000, Deng 2015, Jin 2016, Jin 2014, Li 2017, Liu 2019]
- tea caffeine synthase; Camellia sinensis [Kato 2010]
- tea caffeine synthase 1; Camellia sinensis [Jin 2016]
- theobromine 1-N-methyltransferase; Camellia sinensis [Koshiishi 2001]

Organism:
- var. conilon [Ogita 2004]

References:
[Koshiishi 2001] Koshiishi, C.; Kato, A.; Yama, S.; Crozier, A.; Ashihara, H. A new caffeine biosynthetic pathway in tea leaves: utilisation of adenosine released from the S-adenosyl-L-methionine cycle (2001), FEBS Lett., 499, 50-54.
[McCarthy 2007a] McCarthy, A.A.; Biget, L.; Lin, C.; Petiard, V.; Tanksley, S.D.; McCarthy, J.G. Cloning, expression, crystallization and preliminary x-ray analysis of the XMT and DXMT N-methyltransferases from Coffea canephora (robusta) (2007), Acta Crystallogr. Sect. F, F63, 304-307.
[Mizuno 2003] Mizuno, K.; Okuda, A.; Kato, M.; Yoneyama, N.; Tanaka, H.; Ashihara, H.; Fujimura, T. Isolation of a new dual-functional caffeine synthase gene encoding an enzyme for the conversion of 7-methylxanthine to caffeine from coffee (Coffea arabica L.) (2003), FEBS Lett., 534, 75-81.
[Ogawa 2001] Ogawa, M.; Herai, Y.; Koizumi, N.; Kusano, T.; Sano, H. 7-Methylxanthine methyltransferase of coffee plants. Gene isolation and enzymatic properties (2001), J. Biol. Chem., 276, 8213-8218.
[Yoneyama 2006] Yoneyama, N.; Morimoto, H.; Ye, C.X.; Ashihara, H.; Mizuno, K.; Kato, M. Substrate specificity of N-methyltransferase involved in purine alkaloids synthesis is dependent upon one amino acid residue of the enzyme (2006), Mol. Genet. Genomics, 275, 125-135.
[Kato 2000] Kato, M.; Mizuno, K.; Crozier, A.; Fujimura, T.; Ashihara, H. Caffeine synthase gene from tea leaves (2000), Nature, 406, 956-957.
[Waldhauser 1997] Waldhauser, S.S.M.; Gillies, F.M.; Crozier, A.; Baumann, T.W. Separation of the N-7 methyltransferase, the key enzyme in caffeine biosynthesis (1997), Phytochemistry, 45, 1407-1414.
[Ogita 2004] Ogita, S.; Uefuji, H.; Morimoto, M.; Sano, H. Application of RNAi to confirm theobromine as the major intermediate for caffeine biosynthesis in coffee plants with potential for construction of decaffeinated varieties (2004), Plant Mol. Biol., 54, 931-941.
[Uefuji 2005] Uefuji, H.; Tatsumi, Y.; Morimoto, M.; Kaothien-Nakayama, P.; Ogita, S.; Sano, H. Caffeine production in tobacco plants by simultaneous expression of three coffee N-methyltranferases and its potential as a pest repellant (2005), Plant Mol. Biol., 59, 221-227.
[Kato 1999] Kato, M.; Mizuno, K.; Fujimura, T.; Iwama, M.; Irie, M.; Crozier, A.; Ashihara, H. Purification and characterization of caffeine synthase from tea leaves (1999), Plant Physiol., 120, 579-586.
[Uefuji 2003] Uefuji, H.; Ogita, S.; Yamaguchi, Y.; Koizumi, N.; Sano, H. Molecular cloning and functional characterization of three distinct N-methyltransferases involved in the caffeine biosynthetic pathway in coffee plants (2003), Plant Physiol., 132, 372-380.
[McCarthy 2007b] McCarthy, A.A.; McCarthy, J.G. The structure of two N-methyltransferases from the caffeine biosynthetic pathway (2007), Plant Physiol., 144, 879-889.
[Koshiro 2006] Koshiro, Y.; Zheng, X.Q.; Wang, M.L.; Nagai, C.; Ashihara, H. Changes in content and biosynthetic activity of caffeine and trigonelline during growth and ripening of Coffea arabica and Coffea canephora fruits (2006), Plant Sci., 171, 242-250.
[McCarthy 2007c] McCarthy, A.A.; Biget, L.; Lin, C.; Petiard, V.; Tanksley, S.D.; McCarthy, J.G. Cloning, expression, crystallization and preliminary X-ray analysis of the XMT and DXMT N-methyltransferases from Coffea canephora (robusta) (2007), Acta Crystallogr. Sect. F, 63, 304-307.
[Li 2007] Li, Y.; Gu, W.; Ye, S. Expression and location of caffeine synthase in tea plants (2007), Russ. J. Plant Physiol., 54, 698-701.
[Mohanpuria 2011a] Mohanpuria, P.; Kumar, V.; Ahuja, P.S.; Yadav, S.K. Agrobacterium-mediated silencing of caffeine synthesis through root transformation in Camellia sinensis L. (2011), Mol. Biotechnol., 48, 235-243.
[Mohanpuria 2011b] Mohanpuria, P.; Kumar, V.; Ahuja, P.S.; Yadav, S.K. Producing low-caffeine tea through post-transcriptional silencing of caffeine synthase mRNA (2011), Plant Mol. Biol., 76, 523-534.
[Kato 2010] Kato, M.; Kitao, N.; Ishida, M.; Morimoto, H.; Irino, F.; Mizuno, K. Expression for caffeine biosynthesis and related enzymes in Camellia sinensis (2010), Z. Naturforsch. C, 65c, 245-256.
[Mizuno 2010] Mizuno, K.; Kurosawa, S.; Yoshizawa, Y.; Kato, M. Essential region for 3-N methylation in N-methyltransferases involved in caffeine biosynthesis (2010), Z. Naturforsch. C, 65c, 257-265.
[Mizuno 2014] Mizuno, K.; Matsuzaki, M.; Kanazawa, S.; Tokiwano, T.; Yoshizawa, Y.; Kato, M. Conversion of nicotinic acid to trigonelline is catalyzed by N-methyltransferase belonged to motif B methyltransferase family in Coffea arabica (2014), Biochem. Biophys. Res. Commun., 452, 1060-1066.
[Deng 2015] Deng, W.W.; Li, M.; Gu, C.C.; Li, D.X.; Ma, L.L.; Jin, Y.; Wan, X.C. Low caffeine content in novel grafted tea with Camellia sinensis as scions and Camellia oleifera as stocks (2015), Nat. Prod. Commun., 10, 789-792.
[Jin 2016] Jin, J.; Yao, M.; Ma, C.; Ma, J.; Chen, L. Natural allelic variations of TCS1 play a crucial role in caffeine biosynthesis of tea plant and its related species (2016), Plant Physiol. Biochem., 100, 18-26.
[Jin 2014] Jin, L.; Bhuiya, M.W.; Li, M.; Liu, X.; Han, J.; Deng, W.; Wang, M.; Yu, O.; Zhang, Z. Metabolic engineering of Saccharomyces cerevisiae for caffeine and theobromine production (2014), PLoS ONE, 9, e105368.
[Pech-Ku 2018] Pech-Ku, R.; Munoz-Sanchez, J.A.; Monforte-Gonzalez, M.; Vazquez-Flota, F.; Rodas-Junco, B.A.; Hernandez-Sotomayor, S.M.T. Caffeine extraction, enzymatic activity and gene expression of caffeine synthase from plant cell suspensions (2018), J. Vis. Exp., 140, e58166 .
[Schimpl 2016] Schimpl, F.C.; Kiyota, E.; Mazzafera, P. Production of recombinant caffeine synthase from guarana (Paullinia cupana var. sorbilis) in Escherichia coli (2016), Methods Mol. Biol., 1405, 49-57 .
[Li 2017] Li, M.; Sun, Y.; Pan, S.; Deng, W.; Yu, O.; Zhang, Z. Engineering a novel biosynthetic pathway in Escherichia coli for the production of caffeine (2017), RSC Adv., 7, 56382-56389 .
[Liu 2019] Liu, Y.; Jin, J.; Yao, M.; Chen, L. Screening, cloning and functional research of the rare allelic variation of caffeine synthase gene (TCS1G) in tea plants (2019), Sci. Agric. Sin., 52, 1772-1783 .